Automatic matches of the figure's words to Homo sapiens gene names (unchecked): TLR4, SRC, STAT1, IL1B, MT-CO2, MYD88
Automatic matches of the figure's words to Mus musculus gene names (unchecked): Src, Stat1, mt-Co2, Myd88

Caption: LPS binding to TLR-4 initiates Src activation which subsequently leads to induction of p-65, NF-κB, STAT1 and cofilin. Basically, active cofilin regulate actin dynamics and control cell morphology, proliferation, migration and phagocytosis. Moreover, active cofilin has a signaling role through controlling the activity of Src activated transcription factors, p-65 NF-κB and STAT1. These factors initiate neurotoxicity by regulating the expression of different cytotoxic materials like TNF-α, IL-1β, ROS and RNS. Dashed arrows indicate that these pathways are established in cell types other than microglia and macrophage. Solid arrows indicate that these pathways are established in microglia or macrophage. Active Pathway Inactive Pathway
Paper: Cofilin Mediates LPS-Induced Microglial Cell Activation and Associated Neurotoxicity Through Activation of NF-κB and JAK-STAT Pathway. Qasim Alhadidi, et al. Mol Neurobiol. ;55(2):1676-1691. PMC5554748, F8
Pathway figure: Cofilin Mediates LPS-Induced Microglial Cell Activation and Associated Neurotoxicity Through Activation of NFKB and JAK-STAT Pathway
